Regulon: MetR regulon
Organism: Ralstonia eutropha JMP134
Source: RegPrecise 3
Regulator type: Transcription factor
Size: 2 genes in 2 operons
Method: comparative genomics reconstruction; positions are relative to the first gene's start codon
Biological process: Methionine biosynthesis
Effector: Homocysteine
Regulator family: LysR
Regulator locus tag: Reut_B4244
Regulog: MetR - Ralstonia

Regulated operons:
- metE. Site: TATGAAATTCATTCATA at -66 (score 5.9). Genes: metE (Reut_B4245): 5-methyltetrahydropteroyltriglutamate--homocysteine methyltransferase (EC 2.1.1.14).
- metR. Site: TATGAATGAATTTCATA at -54 (score 5.9). Genes: metR (Reut_B4244): Homocysteine-responsive transcriptional regulator of methionine metabolism, LysR family.
